Complex: Eukaryotic translation initiation factor 3 core complex
Organism: Saccharomyces cerevisiae S288C
Complex Portal accession: CPX-1831
Also called: eIF-3 core complex
Assembly: Heteropentamer

Orchestrates several crucial steps in the translation initiation pathway. eIF3, eIF2 (CPX-427), eIF5, and eIF1 bind to each other to form a multifactor complex (MFC) which then binds to the 40S ribosome to form the 43S preinitiation complex. Thus formed, 43S preinitiation complex binds to mRNA to form 48S PIC and scans the mRNA leader region for the start codon. In addition to the five core subunits, yeast eIF3 complex has a loosely associated subunit, namely, Hcr1 (eIF3j/Q05775). This protein promotes the binding of eIF3 to the ribosome and is involved in ribosomal biogenesis as well as proper selection of the AUG start site.

Properties: Mol. weight = approximately 360kDa

Gene Ontology: translation initiation factor activity (GO:0003743); eukaryotic translation initiation factor 3 complex (GO:0005852); translational initiation (GO:0006413)

Components:
1. PRT1 (Eukaryotic translation initiation factor 3 subunit B, UniProt P06103), 1 copy
2. NIP1 (Eukaryotic translation initiation factor 3 subunit C, UniProt P32497), 1 copy
3. RPG1 (Eukaryotic translation initiation factor 3 subunit A, UniProt P38249), 1 copy
4. TIF34 (Eukaryotic translation initiation factor 3 subunit I, UniProt P40217), 1 copy
5. TIF35 (Eukaryotic translation initiation factor 3 subunit G, UniProt Q04067), 1 copy

Evidence: physical interaction evidence used in manual assertion (ECO:0000353); intact:EBI-9981752